TRIM64C (Homo sapiens): relations recorded in Comparative Toxicogenomics Database

TRIM64C is affected by cadmium atom [PMID 35301059].